Organism: Homo sapiens
Source: HGNC, mainclass

Members (6):
1. OCA2, SLC13A1, SLC13A2, SLC13A3, SLC13A4, SLC13A5

Category: Solute carrier family 13